Pathway figure: SST5signaling leading to inhibition of hormone secretion and proliferation
Paper: International Union of Basic and Clinical Pharmacology. CV. Somatostatin Receptors: Structure, Function, Ligands, and New Nomenclature. Thomas Günther, et al. Pharmacol Rev. 2018 Oct;70(4):763-835. PMC6148080, F19
Text mining of the figure suggests these Homo sapiens genes: SST, GAL, MTOR, GC, CA1, JAK2

Caption: SST5signaling leading to inhibition of hormone secretion and proliferation. By coupling to Gi proteins, SST5 inhibits adenylate cyclase and reduces cAMP accumulation, and reduces intracellular Ca2+ concentrations by activating GIRK channels, which results in membrane hyperpolarization and subsequent reduction of Ca2+ influx through VOCC. This results in decreased hormone secretion. By coupling to a pertussis toxin–independent G protein, SST5 activates PLC, triggering inositol-1,4,5-trisphosphate (IP3) production and subsequent Ca2+ release into the cytoplasm from endoplasmic reticulum. Major downstream effectors of SST5 are the tyrosine phosphatases SHP-1 and SHP-2, which subsequently inhibit mTOR pathway, thereby decreasing cell growth and proliferation. In addition, SST5 inhibits NHE1 activity, resulting in a decrease of extracellular acidification rate.
